A KEGG ortholog group

[Reactions catalysed]
* L-Lysine + (2R,3R)-3-Methylornithine + ATP <=> (2R,3R)-3-Methylornithinyl-N6-lysine + Products of ATP breakdown (R10011)

[Pathways]
* Lysine biosynthesis (map00300)
* Metabolic pathways (map01100)
* Microbial metabolism in diverse environments (map01120)

[Functional classification]
* Enzymes > 6. Ligases > 6.3  Forming carbon-nitrogen bonds > 6.3.2  Acid-D-amino-acid ligases (peptide synthases) > 6.3.2.-

The ortholog described above: 3-methylornithine--L-lysine ligase
KEGG ortholog K16181
Symbol: pylC
EC: 6.3.2.59

[Cross-references]
* RN: R10011
* COG: COG0458

[References]
* Gaston MA et al. Functional context, biosynthesis, and genetic encoding of pyrrolysine. Curr Opin Microbiol 14:342-9 (2011) doi:10.1016/j.mib.2011.04.001
* Gaston MA et al. The complete biosynthesis of the genetically encoded amino acid pyrrolysine from lysine. Nature 471:647-50 (2011) doi:10.1038/nature09918
